a (2E)-dodec-2-enoyl-[acp domain within a fatty acid synthase] (cpd48728) in ModelSEED biochemistry

formula C26H46N3O9PR2S, charge 0; SMILES *[NH2+][C@@H](COP(=O)([O-])OCC(C)(C)[C@@H](O)C(=O)NCCC(=O)NCCSC(=O)/C=C/CCCCCCCCC)C(*)=O

MetaCyc Dodec-2-enoyl-TYPE-I-FAS-ACPs

Formed in:
- a (3R)-3-hydroxydodecanoyl-[acp domain within a fatty acid synthase] <=> H2O + a (2E)-dodec-2-enoyl-[acp domain within a fatty acid synthase] (rxn57737)
- NADP + a dodecanoyl-[acp domain within a fatty acid synthase] <=> NADPH + H+ + a (2E)-dodec-2-enoyl-[acp domain within a fatty acid synthase] (rxn58016)